Organism: Aspergillus terreus NIH2624
Core enzymes: NR-PKS, HR-PKS

Genes, in cluster order
- tazF (ATEG_03431; EAU36705.1; 561 aa, -): FAD-dependent monooxygenase TazF
- tazA (ATEG_03432; EAU36706.1; 2556 aa, -): polyketide synthase TazA
- tazG (ATEG_03433; EAU36707.1; 489 aa, +): FAD-linked oxidoreductase TazG
- tazM (ATEG_03434; EAU36708.1; 454 aa, -): acetyltransferase TazM
- tazD (ATEG_03435; EAU36709.1; 453 aa, +): acetyltransferase TazD
- tazK (ATEG_03436; EAU36710.1; 484 aa, +): major facilitator superfamily transporter TazK
- tazC (ATEG_03437; EAU36711.1; 265 aa, -): esterase TazC
- tazN (ATEG_03438; EAU36712.1; 310 aa, +): short-chain dehydrogenase/reductase TazN
- tazQ (455 aa, -): acetyltransferase TazQ
- tazO (ATEG_03439; EAU36713.1; 435 aa, +): methyltransferase TazO
- tazE (ATEG_03440; EAU36714.1; 347 aa, -): dehydrogenase TazE
- tazP (ATEG_03441; EAU36715.1; 449 aa, -): FAD-dependent monooxygenase TazP
- tazL (ATEG_03442; EAU36716.1; 493 aa, +): FAD-linked oxidoreductase TazL
- tazJ (ATEG_03443; EAU36717.1; 347 aa, +): trans-acting enoylreductase TazJ
- tazH (ATEG_03443; EAU36717.1; 442 aa, +): FAD-dependent monooxygenase TazH
- tazI (ATEG_03444; EAU36718.1; 488 aa, -): cytochrome P450 monooxygenase TazI
- tazR (ATEG_03445; EAU36719.1; 632 aa, -): transcription factor TazR
- tazB (ATEG_03446; EAU36720.1; 2650 aa, +): polyketide synthase TazB

References: PMID 35398258, doi:10.1016/j.fgb.2022.103694

The cluster makes azaterrilone A (FunBGCs FBGC00218).